Candidate Homo sapiens genes, from OCR of the figure and alias matching: INS, EGF, INSR, EGFR, PDK1, KRI1

Caption: Different steps from multiple signal transduction pathways known to regulate longevity are shown on each row, including extrinsic inputs into the pathway (e.g., nutrient status, environmental stress, et cetera), extracellular ligands, transmembrane receptors, intracellular signaling cascades, transcription factors, and ultimate physiological outputs. Arrows indicate positive “stimulatory” genetic interactions, whereas T-bars indicate negative “repressive” genetic interactions. Dotted lines indicate feedbacks loops. Red letters indicate genes whose wild-type function ultimately acts to shorten lifespan, whereas green letters indicate genes whose wild-type function ultimately acts to enhance lifespan. Not all interactions should be considered of equal weight (e.g., different signaling pathways are activated depending on the timing and degree of nutrient deprivation). Additional reviews describe these other signaling pathways in more detail [, -].
Paper: Epidermal growth factor and aging: A signaling molecule reveals a new eye opening function. Christopher Rongo. Aging (Albany NY). 2011 Sep;3(9):896-905. PMC3227454, F2
Pathway figure: Epidermal growth factor and aging: A signaling molecule reveals a new eye opening function
